Insulin, neutral (USAN)
KEGG drug D04548
Also called: Neutral insulin injection (INN)

Efficacy
Antidiabetic, Insulin receptor agonist

Targets
INSR (CD220)

Pathways of the targets
Insulin signaling pathway (hsa04910)

Interactions
CYP induction: CYP1A2
Drug interaction

Classification
Anatomical Therapeutic Chemical (ATC) classification > A ALIMENTARY TRACT AND METABOLISM > A10 DRUGS USED IN DIABETES > A10A INSULINS AND ANALOGUES > A10AB Insulins and analogues for injection, fast-acting > A10AB03 Insulin (pork)
Anatomical Therapeutic Chemical (ATC) classification > A ALIMENTARY TRACT AND METABOLISM > A10 DRUGS USED IN DIABETES > A10A INSULINS AND ANALOGUES > A10AC Insulins and analogues for injection, intermediate-acting > A10AC03 Insulin (pork)
Anatomical Therapeutic Chemical (ATC) classification > A ALIMENTARY TRACT AND METABOLISM > A10 DRUGS USED IN DIABETES > A10A INSULINS AND ANALOGUES > A10AD Insulins and analogues for injection, intermediate- or long-acting combined with fast-acting > A10AD03 Insulin (pork)
Anatomical Therapeutic Chemical (ATC) classification > A ALIMENTARY TRACT AND METABOLISM > A10 DRUGS USED IN DIABETES > A10A INSULINS AND ANALOGUES > A10AE Insulins and analogues for injection, long-acting > A10AE03 Insulin (pork)
Target-based classification of drugs > Protein kinases > Receptor tyrosine kinases (RTK) > INSR family > INSR (CD220)

Comment
ATC code: A10AB03 A10AC03 A10AD03 A10AE03

Cross-references
CAS: 12584-58-6
PubChem: 47206393
